YJL043W (SGD:S000003579)
Organism: Saccharomyces cerevisiae S288C
Type: Gene Ontology causal activity model

Annotated activities:
- YJL043W has no recorded molecular function [no data found: GO_REF:0000015]
- YJL043W has no recorded biological process [no data found: GO_REF:0000015]
Other statements:
- YJL043W (located in cytoplasm) [high throughput direct assay: PMID 11914276]
- YJL043W (located in mitochondrion) [high throughput direct assay: PMID 14562095]